Pathway: menaquinone biosynthesis
Organism: Tropheryma whipplei (strain TW08/27) (Whipple's bacillus)

Class: Quinol/quinone metabolism

Sub-pathway: menaquinol from 1,4-dihydroxy-2-naphthoate
Step 2 of 2: Demethylmenaquinone methyltransferase, gene menG (TW063), UniProt P67065, EC 2.1.1.163
  a 2-demethylmenaquinol + S-adenosyl-L-methionine = a menaquinol + S-adenosyl-L-homocysteine + H(+) [RHEA:42640]
  Function: Methyltransferase required for the conversion of demethylmenaquinol (DMKH2) to menaquinol (MKH2).
  Evidence for the pathway: by sequence model
